Pathway: lipid IV(A) biosynthesis
Organism: Paraburkholderia xenovorans (strain LB400)

Class: Glycolipid biosynthesis

Sub-pathway: lipid IV(A) from (3R)-3-hydroxytetradecanoyl-[acyl-carrier-protein] and UDP-N-acetyl-alpha-D-glucosamine
Step 1 of 6: Acyl-[acyl-carrier-protein]--UDP-N-acetylglucosamine O-acyltransferase, gene lpxA (Bxeno_A2723), UniProt Q13XC8, EC 2.3.1.129
  a (3R)-hydroxyacyl-[ACP] + UDP-N-acetyl-alpha-D-glucosamine = a UDP-3-O-[(3R)-3-hydroxyacyl]-N-acetyl-alpha-D-glucosamine + holo-[ACP] [RHEA:67812]
  Location: Cytoplasm
  Function: Involved in the biosynthesis of lipid A, a phosphorylated glycolipid that anchors the lipopolysaccharide to the outer membrane of the cell.
  Evidence for the pathway: by sequence model
Step 2 of 6: UDP-3-O-acyl-N-acetylglucosamine deacetylase, gene lpxC (Bxeno_A3902), UniProt Q13TZ9, EC 3.5.1.108
  a UDP-3-O-[(3R)-3-hydroxyacyl]-N-acetyl-alpha-D-glucosamine + H2O = a UDP-3-O-[(3R)-3-hydroxyacyl]-alpha-D-glucosamine + acetate [RHEA:67816]
  Cofactors: Zn(2+)
  Function: Catalyzes the hydrolysis of UDP-3-O-myristoyl-N-acetylglucosamine to form UDP-3-O-myristoylglucosamine and acetate, the committed step in lipid A biosynthesis.
  Evidence for the pathway: by sequence model
Step 6 of 6: Tetraacyldisaccharide 4'-kinase, gene lpxK (Bxeno_A3630), UniProt Q13US1, EC 2.7.1.130
  a lipid A disaccharide + ATP = a lipid IVA + ADP + H(+) [RHEA:67840]
  Evidence for the pathway: by sequence model
